Hdac4 (histone deacetylase 4)
Rattus norvegicus, PhosphoSitePlus regulatory sites

Protein type: DEACETYLASE; Deacetylase; EC 3.5.1.98; Hydrolase; Nuclear receptor co-regulator; SUMO LIGASE
UniProt: Q99P99

Modified sites with a known effect (1):
- S630 phosphorylation: RPLSRAQsSPASATF | function: molecular association, regulation | process: transcription, induced | protein binding: AML3 (disrupted) | PMID 24904057
